# RBP7, retinol binding protein 7, cellular (Homo sapiens)

Lipid-related gene in the LIPID MAPS Proteome Database (LMP002823). Gene ID 116362. UniProt Q96R05.

Synonyms: CRBP4; CRBPIV
Alternate names: retinoid-binding protein 7; CRABP4; CRABP-IV; retinoid binding protein 7; cellular retinoic acid-binding protein 4; cellular retinoic acid-binding protein IV; putative cellular retinol-binding protein CRBP IV
Map Location: 1p36.22
Summary: Due to its chemical instability and low solubility in aqueous solution, vitamin A requires cellular retinol-binding proteins (CRBPs), such as RBP7, for stability, internalization, intercellular transfer, homeostasis, and metabolism.[supplied by OMIM, May 2004]
Function: Intracellular transport of retinol.
Similarity: Belongs to the calycin superfamily. Fatty-acid binding protein (FABP) family.
Subcellular Location: Cytoplasm .
Tissue Specificity: Expressed primarily in kidney, heart and transverse colon. Detected in adult lymph node, appendix, ascending colon, and in fetal heart and spleen.
GO function: retinal binding (IEA); retinol binding (IEA); transporter activity (IEA)
GO component: cytoplasm (IEA)
Domains: Calycin; Calycin-like; Cytosolic fatty-acid binding; Lipocalin/cytosolic fatty-acid binding domain